cell-cell signaling
Organism: Homo sapiens
Source: GO Intercell, mainclass

Members (678):
- AACS, ABAT, ABCA1, ABCA12, ABCC4, ABCC8, ACSL4, ACVR1C, ACVR2B, ADAM10, ADAM17, ADAM8, ADCY5, ADCY8, ADCYAP1, ADGRE5, ADGRG1, ADIPOQ, ADORA1, ADORA2A, ADORA3, ADRA1A, ADRA1B, ADRA1D, ADRA2A, ADRA2B, ADRA2C, AFDN, AGT, AGTR1, AIMP1, ALOX5, AMH, ANGPTL2, ANK2, ANXA1, APLN, AQP1, AR, AREG, ASIP, ATF4, AVP, BAD, BAIAP3, BARX1, BCAS3, BHLHA15, BLK, BMAL1
- BMP2, BMP3, BMP4, BMP6, BMP8A, BRSK2, BTK, C1QA, C1QTNF1, C1QTNF12, C1QTNF3, C2CD2L, CACNA1C, CACNA1D, CACNA1G, CACNA2D1, CACNB2, CACNB4, CAMK2G, CAMP, CAPN10, CARTPT, CASQ2, CASR, CCDC186, CCKAR, CCL13, CCL15, CCL16, CCL17, CCL18, CCL20, CCL21, CCL22, CCL23, CCL24, CCL26, CCL27, CCL3, CCL4, CCL5, CCL7, CCL8, CCN3, CCN4, CCN5, CCN6, CCR1, CCR5, CD33
- CD34, CD38, CD68, CDK16, CELA2A, CFTR, CGA, CGAS, CGB7, CGB8, CHD7, CHGA, CHRM3, CHRNA3, CHRNA4, CHRNA6, CHRNB2, CHST4, CLOCK, CLTRN, COMT, CPE, CPLX1, CPLX3, CPT1A, CRB1, CREB1, CRH, CRHBP, CRHR1, CRY1, CRY2, CTF1, CTNNB1, CX3CL1, CX3CR1, CXADR, CXCL10, CXCL11, CXCL12, CXCL13, CXCL14, CXCL5, CXCL6, CXCL9, CYB5R4, CYP19A1, DAB2, DHH, DLL1
- DOC2B, DRD2, DRD3, DTNBP1, DYNLL1, ECE2, EDN1, EDN3, EDNRB, EFNA1, EFNA2, EFNA3, EFNA4, EFNA5, EFNB1, EFNB3, EIPR1, ENPEP, ENSA, ENY2, EPHA5, EREG, ESR2, EXOC3L1, EXT1, F2, F2R, F2RL1, F2RL2, FADS1, FAM3A, FAM3B, FAM3D, FASLG, FAT1, FCER1G, FCRL2, FFAR1, FFAR2, FFAR3, FFAR4, FGA, FGB, FGF10, FGF11, FGF12, FGF13, FGF14, FGF16, FGF17
- FGF18, FGF2, FGF20, FGF21, FGF23, FGF3, FGF4, FGF5, FGF7, FGF9, FGFBP1, FGFBP2, FGFBP3, FGFR1, FGFR2, FGFR3, FGG, FJX1, FKBP1B, FLNA, FOXA1, FOXA2, FOXD1, FOXL1, FOXL2, FOXO1, FZD1, FZD2, FZD4, G6PC2, GABBR1, GABBR2, GABRA1, GABRA2, GABRA3, GABRA4, GABRA5, GABRA6, GABRB1, GABRB2, GABRB3, GABRD, GABRE, GABRG1, GABRG2, GABRG3, GABRR1, GABRR2, GABRR3, GAL
- GAL3ST4, GALR1, GATA1, GATA3, GATA4, GCG, GCK, GDF15, GDF5, GDF9, GDNF, GHRH, GHRHR, GHRL, GHSR, GIP, GIPR, GJA1, GJA10, GJA3, GJA4, GJA5, GJA8, GJA9, GJB1, GJB2, GJB3, GJB4, GJB5, GJB6, GJB7, GJC1, GJC2, GJC3, GJD2, GJD3, GJD4, GJE1, GLP1R, GLUD1, GNA11, GNAI1, GNAI2, GNAO1, GNAT1, GNAZ, GNRH1, GNRHR, GPER1, GPLD1
- GPNMB, GPR119, GPR156, GPR27, GPR50, GPR68, GPRC6A, GRAP, GRAP2, GREM1, GRM2, GRP, GUCA1B, HADH, HCAR2, HCN1, HCN2, HCN3, HCN4, HES1, HFE, HGF, HIF1A, HILPDA, HLA-DRB1, HMGA2, HNF1A, HNF1B, HNF4A, HOXA5, HTR1A, HTR1B, HTR2A, HTR2C, IAPP, IFNA2, IFNA7, IFNG, IHH, IL11, IL15, IL17A, IL17B, IL17C, IL18, IL1B, IL1RN, IL2, IL26, IL3
- IL36G, IL6, IL7, ILDR1, ILDR2, INHA, INHBA, INHBB, INS, INSL3, INSL4, IRS1, IRS2, ISL1, ITGB2, ITPR1, ITSN1, JAGN1, JAK2, KCNA2, KCNA5, KCNB1, KCNE5, KCNJ11, KCNJ3, KCNJ5, KCNK16, KCNK9, KCNN2, KCNQ1, KDM5B, KISS1, KISS1R, KLF10, KLF7, KPNA4, LALBA, LEP, LHB, LHX1, LHX5, LIF, LILRB1, LILRB2, LNPEP, LRP5, LRRC8A, LTA, LTB, LTBP4
- LYN, MAFA, MAPT, MC4R, MCU, MERTK, MIDN, MIF, MLXIPL, MPC2, MPZL1, MT-RNR2, MTNR1B, MYB, MYRIP, NADK, NAMPT, NDUFAF2, NEUROD1, NIBAN2, NKX3-1, NKX6-1, NLGN2, NMB, NMU, NMUR2, NNAT, NODAL, NOS2, NPFF, NPPC, NPR2, NPVF, NPY2R, NR0B2, NR1D1, NR1H4, NRP1, NTF3, NUDT3, NUP155, OPRK1, OPRM1, OR51E2, ORAI1, OSBP, OSM, OXCT1, OXT, P2RX1
- P2RX4, P2RX7, P2RY1, PANX1, PANX2, PANX3, PARK7, PASK, PAX8, PCDH1, PCDH8, PCK2, PCLO, PCSK1, PCSK5, PDE8B, PDGFA, PDGFB, PDX1, PER2, PFKFB2, PFKL, PFKM, PGF, PGR, PHEX, PHF24, PHPT1, PIANP, PICK1, PIM3, PINK1, PKP2, PKP4, PLA2G10, PLA2G3, PLA2G4A, PLA2G6, PLCB1, PLCL1, PLCL2, POMC, PORCN, PPARD, PPARG, PPP3CB, PRKACA, PRKAR1A, PRKCA, PRKCB
- PRKCE, PRKD1, PRKN, PSMD9, PTGES, PTGIR, PTGS2, PTH, PTHLH, PTPN11, PTPN23, PTPRN, PTPRN2, RAB11B, RAB11FIP1, RAB11FIP2, RAB11FIP3, RAB11FIP5, RAB1A, RAB3A, RAB44, RAB8B, RAC1, RAF1, RANGRF, RAPGEF3, RAPGEF4, RASL10B, RBM4, RBP4, REN, REST, RETN, RFX3, RFX6, RIMS2, RPH3AL, RYR2, S100A8, S100A9, SCG5, SCN10A, SCN1B, SCN3B, SCN4B, SCN5A, SCT, SELENOM, SELENOT, SEMA3B
- SEMA4F, SEMA5A, SERP1, SERPINB3, SFRP2, SH2D1A, SH3KBP1, SHH, SHISA7, SIDT2, SIGLEC6, SIRPG, SIRT3, SIRT4, SIRT6, SLC12A2, SLC16A1, SLC16A10, SLC16A2, SLC18A2, SLC18A3, SLC25A22, SLC2A2, SLC30A8, SLC44A4, SLC6A4, SLC8B1, SLC9B2, SMAD2, SMAD4, SMO, SMPD3, SNAP23, SNAP25, SNCA, SNCG, SNX19, SNX4, SNX6, SOX11, SOX4, SPP1, SRD5A2, SREBF1, SRI, SST, SSTR3, SSTR5, STAB1, STX1A
- STX4, STXBP3, STXBP4, SUCNR1, SYBU, SYK, SYT1, SYT11, SYT4, SYT7, SYTL4, TAC1, TACR1, TACR2, TARDBP, TBX18, TBX3, TBX5, TCF7L2, TCIRG1, TEK, TFAP2B, TFAP2C, TFR2, TGM2, THY1, TM2D3, TM7SF3, TMED1, TMEM132A, TMF1, TNC, TNF, TNFAIP6, TNFRSF11A, TNFRSF1B, TNFSF10, TNFSF11, TNFSF18, TNFSF8, TNFSF9, TP63, TRH, TRHDE, TRPA1, TRPM4, TRPM5, TRPV4, TRPV6, TSHB
- TSHR, TSPAN32, TSPO, TUNAR, UBE2Q1, UCN, UCN3, UCP2, UQCC2, VAMP2, VAMP3, VAMP7, VAMP8, VGF, VIP, VIPR2, VPS35, VSNL1, WLS, WNK4, WNT1, WNT2, WNT2B, WNT5A, WNT6, XCL1, ZBED6, ZYX